OSR1 (odd-skipped related transcription factor 1)
Homo sapiens, CollecTRI2

Regulator class: DNA-binding transcription factor
Content: signed links from curated resources and from text mining of abstracts (ExTRI2); counts in brackets are statements of an increase or a decrease

Activated targets (27):
- PRNP (prion protein (Kanno blood group)): ExTRI2; PMID 37819170
- WNT9B (Wnt family member 9B): ExTRI2; PMID 21262216
- TNFRSF10B (TNF receptor superfamily member 10b): ExTRI2; PMID 24931004
- KCNJ2 (potassium inwardly rectifying channel subfamily J member 2): ExTRI2; PMID 29581290
- SLC12A2 (solute carrier family 12 member 2): ExTRI2 (7 up, 0 down); PMID 32413057, 18843116, 32675854, 22648948, 21423148, 25503323, 17289411, 22238094 and 1 more
- FAS (Fas cell surface death receptor): ExTRI2; PMID 24931004
- CYP7A1 (cytochrome P450 family 7 subfamily A member 1): ExTRI2; PMID 35657825
- CYP27A1 (cytochrome P450 family 27 subfamily A member 1): ExTRI2; PMID 35657825
- CDKN1A (cyclin dependent kinase inhibitor 1A): ExTRI2 (2 up, 0 down); PMID 28404905, 24931004
- BCL2 (BCL2 apoptosis regulator): ExTRI2; PMID 36781264
- GDF5 (growth differentiation factor 5): ExTRI2; PMID 21262216
- SLC12A5 (solute carrier family 12 member 5): ExTRI2; PMID 32413057, 24393035
- DCTN6 (dynactin subunit 6): ExTRI2; PMID 28404905
- FSTL1 (follistatin like 1): ExTRI2 (3 up, 0 down); PMID 35964260
- FGF10 (fibroblast growth factor 10): ExTRI2; PMID 19389375
- KCNJ4 (potassium inwardly rectifying channel subfamily J member 4): ExTRI2; PMID 29581290
- TP53 (tumor protein p53): ExTRI2 (7 up, 0 down); PMID 28404905, 24931004, 14990790
- SLC12A3 (solute carrier family 12 member 3): ExTRI2 (13 up, 0 down); PMID 18270262, 33498219, 18843116, 37881876, 24655003, 19008908, 23213404, 22114204 and 13 more
- PAX2 (paired box 2): GEREDB; PMID 16790474
- SLC12A1 (solute carrier family 12 member 1): ExTRI2 (10 up, 1 down); PMID 16832045, 18843116, 33498219, 37881876, 21321328, 21972418, 23213404, 32659887 and 5 more
- CDKN1C (cyclin dependent kinase inhibitor 1C): ExTRI2; PMID 28404905
- CDK6 (cyclin dependent kinase 6): ExTRI2; PMID 25986147
- SMO (smoothened, frizzled class receptor): ExTRI2; PMID 25986147
- LHX8 (LIM homeobox 8): ExTRI2; PMID 23383144
- STK39 (serine/threonine kinase 39): ExTRI2; PMID 22977235
- SREBF1 (sterol regulatory element binding transcription factor 1): ExTRI2; PMID 35657825
- GDNF (glial cell derived neurotrophic factor): ExTRI2; PMID 27442016

Repressed targets (17):
- AKT1 (AKT serine/threonine kinase 1): ExTRI2 (1 up, 2 down); PMID 32425550, 23308230
- BGLAP (bone gamma-carboxyglutamate protein): ExTRI2; PMID 29234951
- CCND1 (cyclin D1): ExTRI2 (0 up, 2 down); PMID 32782611, 24931004
- CDK4 (cyclin dependent kinase 4): ExTRI2; PMID 24931004
- CTNNB1 (catenin beta 1): ExTRI2 (0 up, 4 down); PMID 29660200, 24931004
- FN1 (fibronectin 1): ExTRI2; PMID 36781264
- HNF4A (hepatocyte nuclear factor 4 alpha): ExTRI2 (0 up, 2 down); PMID 24931004
- LEF1 (lymphoid enhancer binding factor 1): ExTRI2; PMID 24931004
- LGR5 (leucine rich repeat containing G protein-coupled receptor 5): ExTRI2 (0 up, 2 down); PMID 34519588
- MAPK8 (mitogen-activated protein kinase 8): ExTRI2 (0 up, 2 down); PMID 34519588
- MDM2 (MDM2 proto-oncogene): ExTRI2; PMID 14990790
- MYC (MYC proto-oncogene, bHLH transcription factor): ExTRI2; PMID 32782611
- NPHS1 (NPHS1 adhesion molecule, nephrin): ExTRI2; PMID 24722440
- SOX9 (SRY-box transcription factor 9): ExTRI2, NTNU Curated (0 up, 6 down); PMID 24167250, 29660200
- TCF7 (transcription factor 7): ExTRI2; PMID 24931004
- TGFB1 (transforming growth factor beta 1): ExTRI2; PMID 36781264
- WNT4 (Wnt family member 4): ExTRI2 (1 up, 1 down); PMID 24598167, 21262216

Targets with no sign in the literature, given a positive sign by the database's default rules (6):
- CCL3 (C-C motif chemokine ligand 3): ExTRI2; PMID 36781264
- PCGF2 (polycomb group ring finger 2): ExTRI2; PMID 36781264
- KIT (KIT proto-oncogene, receptor tyrosine kinase): ExTRI2; PMID 36076237
- SIX2 (SIX homeobox 2): ExTRI2; PMID 29712641
- SLC12A7 (solute carrier family 12 member 7): ExTRI2; PMID 24393035
- ADRB2 (adrenoceptor beta 2): ExTRI2; PMID 32828531
